Overview on the principles of canonical and non-canonical NFKB pathways activation
NFκB and Kidney Injury. Ning Song, et al. Front Immunol. 2019;10:815. PMC6477040, F1

Overview on the principles of canonical and non-canonical NFκB pathways activation. The canonical NFκB pathway is activated by the kinase complex comprising IKKα (IKK1), IKKβ (IKK2) and regulatory NEMO which are for example activated via the TRAF/ RIP complexes (https://doi.org/10.3389/fimmu.2019.00326). The activated IKK1/IKK2/NEMO complex phosphorylates the IκB bound to NFκB dimers (such as p50-p65 and p50-c-Rel), leading to ubiquitination and subsequent proteasome-induced degradation of IκB. The degradation releases the NFκB dimers, allowing them to bind κB site-containing DNA and rapidly accumulate in the nuclear compartment. After activation, the synthesized IκB proteins and also TRAF bind to and inhibit NFκB activity and traffic it back to form a negative feedback loop. The ubiquitin-editing enzyme A20, regulated by the WNT and Notch pathways, represses NFκB function by deubiquitinating of IκB. The non-canonical NFκB pathway is activated through NFκB-inducing kinase (NIK, or MAP3K14), which phosphorylates IKKα (IKK1) which triggers the generation of p50-RelB via proteolytic processing of p100 and binding to RelB.

Possible Mus musculus genes, matched automatically to the figure's text: Rip, Relb, Rela
